Organism: Bacillus subtilis 168
Source: SubtiWiki

Genes in order:
1. yhfO (BSU_10310): unknown
2. yhfP (BSU_10320): putative quinone oxidoreductase
3. yhfQ (BSU_10330): iron/ citrate ABC transporter (solute-binding protein)

Operon: yhfO to yhfQ operon
